# Vosoritide (USAN/INN)
KEGG drug D11190
Also called: Vosoritide (genetical recombination) (JAN); Voxzogo (TN)

Properties
  Formula: C176H290N56O51S3
  Exact mass: 4100.0983
  Mol weight: 4102.73
  Type: Peptide
  Sequence: PGQEHPNARK YKGANKKGLS KGCFGLKLDR IGSMSGLGC (Disulfide bridge: 23-39)

Efficacy
  Achondroplasia therapeutic agent

Diseases
  Achondroplasia

Targets
  NPR2

Pathways of the targets
  cGMP-PKG signaling pathway (hsa04022)
  Vascular smooth muscle contraction (hsa04270)
  Oxytocin signaling pathway (hsa04921)

Classification
  Anatomical Therapeutic Chemical (ATC) classification > M MUSCULO-SKELETAL SYSTEM > M05 DRUGS FOR TREATMENT OF BONE DISEASES > M05B DRUGS AFFECTING BONE STRUCTURE AND MINERALIZATION > M05BX Other drugs affecting bone structure and mineralization > M05BX07 Vosoritide
  USP drug classification > Genetic, Enzyme, or Protein Disorder: Replacement, Modifiers, Treatment > Vosoritide
  Therapeutic category of drugs in Japan > 3  Agents affecting metabolism > 39  Other agents affecting metabolism > 399  Miscellaneous > 3999  Others
  Target-based classification of drugs > Protein kinases > Serine/threonine kinases > Other > NPR2
  New drug approvals in the USA [br08319.html] > New molecular entities and new therapeutic biological products
  New drug approvals in Europe [br08329.html] > European public assessment reports (EPAR) authorised medicine
  New drug approvals in Japan [br08318.html] > Drugs with new active ingredients
  New drug approvals in the USA, Europe and Japan [br08328.html] > Approval dates by FDA, EMA and PMDA

Comment
  Treatment of Achondroplasia
  modified recombinant human C-type natriuretic peptide (CNP)
  Therapeutic category: 3999
  ATC code: M05BX07
  Product: D11190<JP/US>

Cross-references
  CAS: 1480724-61-5
  PubChem: 384585169
